a) Proposed Schematic of the TS‐1 synthesis through classical or non‐classical crystallization pathways
A Review on Understanding and Strengthening of Active Species in Titanium Silicalite‐1 (TS‐1) Catalysts. Yan Xue, et al. Adv Sci (Weinh). 2025 Dec;12(47). PMC12713073, F12

a) Proposed Schematic of the TS‐1 synthesis through classical or non‐classical crystallization pathways.Reproduced with permission.[ 98 ] Copyright 2022, The Royal Society of Chemistry. b,c) Schematic of platelet TS‐1 in classical and non‐classical crystallization Pathways, mediated by L‐Carnitine. Reproduced with permission.[ 99 ] Copyright 2020, American Chemical Society
